Complex: Alpha-1b adrenergic receptor
Organism: Homo sapiens
Source: CORUM
Cell line: HEK-293 cells
Purification: coimmunoprecipitation; fluorescent resonance energy transfer
Reference: PMID 12888550
Synonyms: ADRA1B homooligomer
Functions: G protein-coupled receptor signaling pathway; adrenergic receptor signaling pathway
Drugs: Epinephrine and norepinephrine are non-selective adrenic receptor agonists, and phentolamine is a alpha1 adrenergic receptor-selective antagonist (PMID: 12888550). Prazosin is a selective alpha1 adrenergic receptor antagonist (PMID: 12791181). The four most frequently prescribed alpha1-adrenergic receptor blockers (A1Bs) (alfuzosin, terazosin, doxazosin and tamsulosin) are all effective in relieving the symptoms of benign prostatic hyperplasia (BPH) (PMID: 18822025). Droxidopa is an oral prodrug converted by decarboxylation to norepinephrine in both the central and the peripheral nervous systems (PMID: 24729712).

Subunits (1):
- ADRA1B (adrenoceptor alpha 1B): Alpha-1B adrenergic receptor
